Equation: D-glucosamine + ADP = D-glucosamine 6-phosphate + AMP + H(+)
Participants:
- D-glucosamine [2-ammonio-2-deoxy-D-glucopyranose]: CHEBI:58723; formula C6H14NO5, charge 1; SMILES [NH3+][C@H]1C(O)O[C@H](CO)[C@@H](O)[C@@H]1O
- ADP [ADP(3−)]: CHEBI:456216; formula C10H12N5O10P2, charge -3; SMILES Nc1ncnc2c1ncn2[C@@H]1O[C@H](COP(=O)([O-])OP(=O)([O-])[O-])[C@@H](O)[C@H]1O
- D-glucosamine 6-phosphate [2-ammonio-2-deoxy-D-glucopyranose 6-phosphate(1−)]: CHEBI:58725; formula C6H13NO8P, charge -1; SMILES [NH3+][C@H]1C(O)O[C@H](COP(=O)([O-])[O-])[C@@H](O)[C@@H]1O
- AMP [adenosine 5'-monophosphate(2−)]: CHEBI:456215; formula C10H12N5O7P, charge -2; SMILES Nc1ncnc2c1ncn2[C@@H]1O[C@H](COP(=O)([O-])[O-])[C@@H](O)[C@H]1O
- H(+) [hydron]: CHEBI:15378; formula H, charge 1; SMILES [H+]
Reaction SMILES (left to right): [NH3+][C@H]1C(O)O[C@H](CO)[C@@H](O)[C@@H]1O.NC1=NC=NC2=C1N=CN2[C@@H]1O[C@H](COP(=O)([O-])OP(=O)([O-])[O-])[C@@H](O)[C@H]1O>>[NH3+][C@H]1C(O)O[C@H](COP(=O)([O-])[O-])[C@@H](O)[C@@H]1O.NC1=NC=NC2=C1N=CN2[C@@H]1O[C@H](COP(=O)([O-])[O-])[C@@H](O)[C@H]1O.[H+]
Status: approved, chemically balanced.

Enzymes curated in Swiss-Prot (6 proteins, 6 organisms):
- Pyrococcus furiosus (strain ATCC 43587 / DSM 3638 / JCM 8422 / Vc1): glkA (Q9V2Z6; experimental; PMID:11098152)
- Thermococcus kodakarensis (strain ATCC BAA-918 / JCM 12380 / KOD1) (Pyrococcus kodakaraensis (strain KOD1)): glkA (Q5JE39; experimental; PMID:29146530)
- Thermococcus litoralis (strain ATCC 51850 / DSM 5473 / JCM 8560 / NS-C): glkA (Q7M537; experimental; PMID:11098152)
- Pyrococcus abyssi (strain GE5 / Orsay): glkA (Q9UYQ3; by sequence model)
- Pyrococcus horikoshii (strain ATCC 700860 / DSM 12428 / JCM 9974 / NBRC 100139 / OT-3): glkA (O58328; by sequence model)
- Thermococcus sibiricus (strain DSM 12597 / MM 739): glkA (C6A124; by sequence model)

Literature: PMID:29146530, PMID:11098152

Enzyme classification: EC 2.7.1.147, ADP-specific glucose/glucosamine kinase
Cross-references: MetaCyc RXN-12545
Rhea entry RHEA:62084.
